Regulon: YxeR regulon
Species: Lactobacillus reuteri JCM 1112
Database: RegPrecise 3
Biological process: Antibiotic resistance
Regulator family: TetR
Regulator locus tag: LAR_1741
Regulog: YxeR - Lactobacillaceae
Regulator type: Transcription factor
Regulation mode: repressor
Size: 3 genes in 1 operons
Method: comparative genomics reconstruction; positions are relative to the first gene's start codon

Regulated operons:
Operon yxeR-yxeA-yxeB
  Sites: TGATTGACATGGTGTCACTTT at -83 (score 4.5); ACGGTGACACGGTGTCACGAT at -38 (score 3.4)
  yxeR (LAR_1741): Predicted antibiotic resistance transcriptional reguator, TetR family
  yxeA (LAR_1740): Predicted antimicrobial peptide transporter, permease protein
  yxeB (LAR_1739): Predicted antimicrobial peptide transporter, ATP-binding protein
